EC 1.17.1.9: formate dehydrogenase (BRENDA) (part 1 of 8)
Reaction: formate + NAD+ = CO2 + NADH + H+
Class: Oxidoreductases > Acting on CH or CH2 groups > With NAD+ or NADP+ as acceptor
Synonyms: dehydrogenase, formate, EC 1.2.1.2, FDB2, FDH, FDH I, FDH II, Fdh-H, Fdh-N, FDH-O, FDH1, Fdh2, Fdh3, FDH4, FDHH, FdsABG, FoDH1, formate benzyl-viologen oxidoreductase, formate dehydrogenase, formate dehydrogenase (NAD), formate dehydrogenase H, formate-NAD oxidoreductase, formate:NAD oxidoreductase, formic acid dehydrogenase, Mo-FDH, molybdenum-containing formate dehydrogenase H, MycFDH, N-FDH, NAD(P)+.dependent formate dehydrogenase, NAD+-dependent FDH, NAD+-dependent formate dehydrogenase, NAD-dependent FDH, NAD-dependent formate dehydrogenase, NAD-FDH, NAD-formate dehydrogenase, NAD-linked formate dehydrogenase, NAD-specific formate dehydrogenase, PseFDH, SceFDH, tungsten-containing formate dehydrogenase
BRENDA pathways: methanogenesis from CO2; reductive acetyl coenzyme A pathway
KEGG pathways: Glyoxylate and dicarboxylate metabolism; Methane metabolism; Microbial metabolism in diverse environments
MetaCyc pathways: carbon tetrachloride degradation II; formate oxidation to CO2; oxalate degradation III; oxalate degradation VI; purine nucleobases degradation I (anaerobic); purine nucleobases degradation II (anaerobic); reductive acetyl coenzyme A pathway I (homoacetogenic bacteria)

Uotila, L.; Koivusalo, M. Purification of formaldehyde and formate dehydrogenases from pea seeds by affinity chromatography and S-formylglutathione as the intermediate of formaldehyde metabolism (1979), Arch. Biochem. Biophys., 196, 33-45.
Organisms: Pisum sativum
Substrates and products: ethyl formate + NAD+ -> ?; formate + NAD+ -> CO2 + NADH + H+; S-formylglutathione + NAD+ -> ? (lower KM-value than for formate but maximal activity is only 5.5% of that of formate); S-formylthioglycolate + NAD+ -> ?
Cofactors: NAD+
KM: 0.45 mM for S-formylglutathione; 2.1 mM for formate
Specific activity: 4.09 µmol/min/mg
Source tissue: seed
Subunits: dimer (2 * 42400, SDS-PAGE)
Molecular weight: 42400 Da (2 * 42400, SDS-PAGE); 80300 Da (gel filtration); 82300 Da (gel filtration)
Stability: rapid freezing in liquid nitrogen gives 75% recovery
Storage: -70°C, without stabilizer, 85% loss of activity, 7% loss of activity in 33% glycerol solution; 0°C, 50% loss of activity after 1 month

Kato, N.; Sahm, H.; Wagner, F. Steady-state kinetics of formaldehyde dehydrogenase and formate dehydrogenase from a methanol-utilizing yeast, Candida boidinii (1979), Biochim. Biophys. Acta, 566, 12-20.
Organisms: [Candida] boidinii
Reaction and mechanism: formate + NAD+ = CO2 + NADH + H+ (ordered bi-bi mechanism, NAD+ is the first substrate and NADH is the last product)
Natural substrates and products: formate + NAD+ -> CO2 + NADH + H+ (last enzyme of the dissimilatory pathway of the methanol metabolism)
Substrates and products: formate + NAD+ -> CO2 + NADH + H+
Cofactors: NAD+
Inhibitors (-): ADP (inhibition is greater at acidic pH than at neutral pH); AMP; ATP (inhibition is greater at acidic pH than at neutral pH); CO2; NADH (competitive versus NAD+); NADPH

Schuette, H.; Flossdorf, J.; Sahm, H.; Kula, M.R. Purification and properties of formaldehyde dehydrogenase and formate dehydrogenase from Candida boidinii (1976), Eur. J. Biochem., 62, 151-160.
Organisms: [Candida] boidinii
Substrates and products: formate + NAD+ -> CO2 + NADH + H+
Cofactors: NAD+
Inhibitors (-): CN-; Cu2+; Hg2+; N3-; NO2-; NO3-; OCN-; PCMB; SCN-
KM: 0.09 mM for NAD+; 13 mM for formate
Specific activity: 2.4 µmol/min/mg
Subunits: dimer (2 * 36000, SDS-PAGE)
Molecular weight: 36000 Da (2 * 36000, SDS-PAGE); 74000 Da (equilibrium sedimentation)
pH optimum: 7.5-8.5
Temperature optimum: 55 °C
Storage: 4°C, stable for several weeks

Yoch, D.C.; Chen, Y.P.; Hardin, M.G. Formate dehydrogenase from the methane oxidizer Methylosinus trichosporium OB3b (1990), J. Bacteriol., 172, 4456-4463.
Organisms: Methylosinus trichosporium
Protein: OB3b
Substrates and products: formate + FMN -> CO2 + FMNH2; formate + NAD+ -> CO2 + NADH + H+
Cofactors: NAD+
Metals and ions: Fe (contains 11-18 gatoms of non-heme iron per mol of enzyme)
Activators (+): FMN (restores activity of the formate-inactivated enzyme)
KM: 0.03 mM for FMN; 0.146 mM for formate; 0.2 mM for NAD+
Specific activity: 32.3 µmol/min/mg
Subunits: tetramer (alpha2,beta2, 2 * 102600 + 2 * 54800, SDS-PAGE)
Molecular weight: 54800 Da (alpha2,beta2, 2 * 102600 + 2 * 54800, SDS-PAGE); 102600 Da (alpha2,beta2, 2 * 102600 + 2 * 54800, SDS-PAGE); 155000 Da (low-molecular weight form, non-denaturing PAGE); 315000 Da (high-molecular weight form, non-denaturing PAGE)
pH optimum: 6.5-7.5
Temperature optimum: 30-40 °C

Babel, W.; Mothes, G. The role of formate dehydrogenase in serine pathway bacteria (1980), Z. Allg. Mikrobiol., 20, 167-175.
Organisms: Hyphomicrobium sp., Hyphomicrobium sp. II J58/1, Methylobacterium organophilum, Pseudomonas methylica, Pseudomonas sp., Pseudomonas sp. 3A2, Pseudomonas sp. 3ab, Pseudomonas sp. AM1, Pseudomonas sp. M27
Protein: II J58/1 [Hyphomicrobium sp., Hyphomicrobium sp. II J58/1]; AM1; M27; 3A2; 3ab [Pseudomonas sp.]; 3A2 [Pseudomonas sp. 3A2]; 3ab [Pseudomonas sp. 3ab]; AM1 [Pseudomonas sp. AM1]; M27 [Pseudomonas sp. M27]
Natural substrates and products: formate + NAD+ -> CO2 + NADH + H+ (induced by methanol and formate) [Pseudomonas sp., Hyphomicrobium sp., Methylobacterium organophilum, Pseudomonas methylica, Hyphomicrobium sp. II J58/1, Pseudomonas sp. 3A2, Pseudomonas sp. AM1, Pseudomonas sp. 3ab, Pseudomonas sp. M27]
Substrates and products: formate + NAD+ -> CO2 + NADH + H+ [Pseudomonas sp., Hyphomicrobium sp., Methylobacterium organophilum, Pseudomonas methylica, Hyphomicrobium sp. II J58/1, Pseudomonas sp. 3A2, Pseudomonas sp. AM1, Pseudomonas sp. 3ab, Pseudomonas sp. M27]
Cofactors: NAD+ [Pseudomonas sp., Hyphomicrobium sp., Methylobacterium organophilum, Pseudomonas methylica]
Inhibitors (-): NADH (competitive versus NAD+; noncompetitive versus formate) [Pseudomonas methylica]
Specific activity: 3.04 µmol/min/mg [Pseudomonas methylica]

Blanchard, J.S.; Cleland, W.W. Kinetic and chemical mechanisms of yeast formate dehydrogenase (1980), Biochemistry, 19, 3543-3550.
Organisms: Saccharomyces cerevisiae
Reaction and mechanism: formate + NAD+ = CO2 + NADH + H+ (ordered kinetic mechanism with NAD+ adding before formate)
Substrates and products: formate + 3-acetylpyridine-NAD+ <=> CO2 + 3-acetylpyridine-NADH; formate + 3-pyridinecarboxaldehyde-NAD+ -> CO2 + 3-pyridinecarboxaldehyde-NADH; formate + deamino-NAD+ <=> CO2 + deamino-NADH; formate + NAD+ -> CO2 + NADH + H+; formate + thio-NAD+ <=> CO2 + thio-NADH
Cofactors: NAD+
Inhibitors (-): Br-; Cl-; CN-; F-; HCO3-; N3-; NADH; NO2-; NO3-; OCN-; SCN-
KM: 0.032 mM for NAD+; 0.17 mM for thio-NAD+; 0.19 mM for 3-pyridinecarboxaldehyde-NAD+; 0.54 mM for deamino-NAD+; 1.16 mM for 3-acetylpyridine-NAD+; 1.7 mM for formate (with NAD+ as electron acceptor); 7.6 mM for formate (with thio-NAD+ as electron acceptor); 30 mM for formate (with 3-pyridinecarboxaldehyde-NAD+ as electron acceptor); 335 mM for formate (with 3-acetylpyridine-NAD+ as electron acceptor)

Egorov, A.M.; Avilova, T.V.; Dikov, M.M.; Popov, V.O.; Rodionov, Y.V.; Berezin, I.V. NAD-dependent formate dehydrogenase from methylotrophic bacterium, strain 1. Purification and characterization (1979), Eur. J. Biochem., 99, 569-576.
Organisms: methylotrophic bacterium, methylotrophic bacterium 1
Substrates and products: formate + NAD+ -> CO2 + NADH + H+ [methylotrophic bacterium, methylotrophic bacterium 1]
Cofactors: NAD+ [methylotrophic bacterium]
Inhibitors (-): CN- [methylotrophic bacterium]; Dithionitrobenzoate [methylotrophic bacterium]; iodoacetamide [methylotrophic bacterium]; N3- [methylotrophic bacterium]; PCMB [methylotrophic bacterium]
KM: 0.11 mM for NAD+ [methylotrophic bacterium]; 15 mM for formate [methylotrophic bacterium]
Specific activity: 11 µmol/min/mg [methylotrophic bacterium]
Subunits: dimer (2 * 46000, SDS-PAGE) [methylotrophic bacterium]
Molecular weight: 46000 Da (2 * 46000, SDS-PAGE) [methylotrophic bacterium]; 70000 Da (gel filtration) [methylotrophic bacterium]
pH optimum: 5.2-10.5 [methylotrophic bacterium]
Thermal stability: 37 °C (almost complete inactivation in 2-3 days, -SH compounds protect against inactivation, NAD+ or NADH decreases the inactivation rate, inactivation rate is significantly diminished in presence of formate, strongest stabilization by EDTA) [methylotrophic bacterium]; 52 °C (inactivation rate constant is zero) [methylotrophic bacterium]; 61 °C (inactivation rate constant: 0.0114/min) [methylotrophic bacterium]; 65.5 °C (inactivation rate constant: 0.10/min) [methylotrophic bacterium]

Hoepner, T.; Trautwein, A. Some properties of formate dehydrogenase (1972), Z. Naturforsch. B, 27, 1075-1076.
Organisms: Cupriavidus oxalaticus
Natural substrates and products: formate + NAD+ -> CO2 + NADH + H+ (enzyme provides NADH for synthesis)
Substrates and products: formate + NAD+ -> CO2 + NADH + H+; formate + phenazine methosulfate -> CO2 + reduced phenazine methosulfate
Cofactors: FMN (enzyme contains at least 1 mol of FMN per mol of enzyme); NAD+
Metals and ions: Fe (5-8 mol of iron per mol of enzyme)
Activators (+): formate (activates in a slow reaction of which the velocity is dependent on the concentration of formate)
Molecular weight: 200000 Da (enzyme form FDHI, sucrose density gradient centrifugation); 300000 Da (enzyme form FDHII, sucrose density gradient centrifugation)
pH stability: 5.6 (optimal stability)
Stability: inactivated by light irradiation

Mueller, U.; Willnow, P.; Ruschig, U.; Hoepner, T. Formate dehydrogenase from Pseudomonas oxalaticus (1978), Eur. J. Biochem., 83, 485-498.
Organisms: Cupriavidus oxalaticus
Reaction and mechanism: formate + NAD+ = CO2 + NADH + H+ (sequential mechanism)
Substrates and products: 2 ferricyanide + NADH -> 2 ferrocyanide + NAD+ + H+; formate + 2,6-dichloroindophenol -> CO2 + reduced 2,6-dichlorophenolindophenol; formate + 2,6-dichlorophenolindophenol <=> CO2 + reduced 2,6-dichlorophenolindophenol; formate + benzyl viologen -> CO2 + reduced benzyl viologen; formate + FAD -> CO2 + FADH2; formate + ferricyanide -> CO2 + ferrocyanide; formate + FMN -> CO2 + FMNH2; formate + methyl viologen -> CO2 + reduced methyl viologen; formate + methylene blue -> CO2 + reduced methylene blue; formate + NAD+ -> CO2 + NADH + H+; formate + nitrobluetetrazolium -> CO2 + reduced nitrobluetetrazolium; formate + phenazine methosulfate -> CO2 + reduced phenazine methosulfate; formate + riboflavin -> CO2 + reduced riboflavin; NADH + 2,6-dichloroindophenol -> NAD+ + reduced 2,6-dichlorophenolindophenol; NADH + benzyl viologen -> NAD+ + reduced benzyl viologen
Cofactors: FMN (formate dehydrogenase I contains 1 mol of FMN per mol of enzyme, formate dehydrogenase II contains 2 mol of FMN per mol of enzyme); NAD+
Inhibitors (-): CN- (0.25 mM); N3- (0.25 mM. Inhibition is partly overcome by addition of formate or NAD+); NADH (inhibition is partly overcome by addition of formate or NAD+); NO3- (0.25 mM. Inhibition is partly overcome by addition of formate or NAD+); p-hydroxymercuribenzoate (0.25 mM)
KM: 0.037 mM for 2,6-dichlorophenolindophenol (formate dehydrogenase I, reaction with formate); 0.042 mM for 2,6-dichlorophenolindophenol (formate dehydrogenase II, reaction with formate); 0.105 mM for NAD+ (formate dehydrogenase I, reaction with formate); 0.11 mM for NAD+ (formate dehydrogenase II, reaction with formate); 0.13 mM for formate (formate dehydrogenase II, reaction with NAD+); 0.135 mM for formate (formate dehydrogenase I, reaction with NAD+); 0.2 mM for 2,6-dichlorophenolindophenol (formate dehydrogenase I or formate dehydrogenase II, reaction with NADH); 0.24 mM for benzyl viologen (formate dehydrogenase II, reaction with formate); 0.25 mM for benzyl viologen (formate dehydrogenase I, reaction with formate); 0.46 mM for ferricyanide (formate dehydrogenase I, reaction with formate); 0.5 mM for ferricyanide (formate dehydrogenase II, reaction with formate); 0.62 mM for ferricyanide (formate dehydrogenase II, reaction with NADH); 0.69 mM for ferricyanide (formate dehydrogenase I, reaction with NADH); 2 mM for benzyl viologen (formate dehydrogenase II, reaction with NADH)
Specific activity: 32 µmol/min/mg
Subunits: dimer (1 * 59000 + 1 * 100000, formate dehydrogenase II, SDS-PAGE); formate dehydrogenase I is a dimer of formate dehydrogenase II; tetramer (2 * 59000 + 2 * 100000, formate dehydrogenase I, SDS-PAGE)
Molecular weight: 59000 Da (1 * 59000 + 1 * 100000, formate dehydrogenase II, SDS-PAGE); 59000 Da (2 * 59000 + 2 * 100000, formate dehydrogenase I, SDS-PAGE); 100000 Da (1 * 59000 + 1 * 100000, formate dehydrogenase II, SDS-PAGE); 100000 Da (2 * 59000 + 2 * 100000, formate dehydrogenase I, SDS-PAGE); 175000 Da (formate dehydrogenase II, sucrose density gradient centrifugation); 315000 Da (formate dehydrogenase I, sucrose density gradient centrifugation)
Storage: 0°C, under anaerobic conditions, stable for some weeks

Ruschig, U.; Mueller, U.; Willnow, P.; Hoepner, T. CO2 Reduction to formate by NADH catalysed by formate dehydrogenase from Pseudomonas oxalaticus (1976), Eur. J. Biochem., 70, 325-330.
Organisms: Cupriavidus oxalaticus
Substrates and products: formate + NAD+ <=> CO2 + NADH + H+ (enzyme catalyzes formate oxidation about 30times faster than the CO2 reduction)
Cofactors: NAD+
KM: 0.1 mM for formate; 40 mM for CO2
pH optimum: 6.7 (CO2 reduction); 7.4 (formate oxidation)

Quayle, J.R. Formate dehydrogenase (1966), Methods Enzymol., 9, 360-364.
Organisms: Cupriavidus oxalaticus, Cupriavidus oxalaticus OX1
Substrates and products: formate + NAD+ <=> CO2 + NADH + H+ (equilibrium strongly favors dehydrogenation of formate) [Cupriavidus oxalaticus, Cupriavidus oxalaticus OX1]
Cofactors: NAD+ [Cupriavidus oxalaticus]
Inhibitors (-): CN- (1 mM KCN, complete inhibition) [Cupriavidus oxalaticus]; KF (1 mM, 80% inhibition) [Cupriavidus oxalaticus]; N3- (1 mM NaN3, 90% inhibition) [Cupriavidus oxalaticus]; NaN3 (1 mM, 80% inhibition) [Cupriavidus oxalaticus]; sodium hypophosphite (1 mM, 80% inhibition) [Cupriavidus oxalaticus]
KM: 0.077 mM for formate [Cupriavidus oxalaticus]; 0.64 mM for NAD+ [Cupriavidus oxalaticus]
Specific activity: 0.46 µmol/min/mg [Cupriavidus oxalaticus]
pH optimum: 7.6 [Cupriavidus oxalaticus]
Storage: -15°C, 50% loss of activity after 1 month [Cupriavidus oxalaticus]
Application: analysis (enzyme may be used for direct spectrophotometric assay of formate) [Cupriavidus oxalaticus]

Demchenko, A.P.; Rusyn, O.I.; Egorov, A.M.; Tishkov, V.I. The solvent effects on the kinetics of bacterial formate dehydrogenase reaction (1990), Biochim. Biophys. Acta, 1039, 290-296.
Organisms: Pseudomonas sp.
Protein: 101 BKM B-1545D
Substrates and products: formate + NAD+ -> CO2 + NADH + H+
Cofactors: NAD+
Activators (+): dioxane (increases maximal reaction rate); ethanol (increases maximal reaction rate); glycerol (increases maximal reaction rate); Isopropanol (increases maximal reaction rate); methanol (increases maximal reaction rate); Propanol (increases maximal reaction rate); tert-butanol (increases maximal reaction rate)
KM: effect of organic solvents of formate dehydrogenase

Hoepner, T.; Ruschig, U.; Mueller, U.; Willnow, P. Formate dehydrogenase from Pseudomonas oxalaticus (1982), Methods Enzymol., 89, 531-537.
Organisms: Cupriavidus oxalaticus
Natural substrates and products: formate + NAD+ -> CO2 + NADH + H+ (when Pseudomonas oxalaticus is grown on formate as main carbon and energy source, formate dehydrogenase is the key enzyme that generates NADH and CO)
Substrates and products: formate + 2,6-dichlorophenolindophenol <=> CO2 + reduced 2,6-dichlorophenolindophenol; formate + FAD -> CO2 + FADH2; formate + FMN -> CO2 + FMNH2; formate + methyl viologen -> CO2 + reduced methyl viologen; formate + methylene blue -> CO2 + reduced methylene blue; formate + NAD+ <=> CO2 + NADH + H+; formate + nitrobluetetrazolium -> CO2 + reduced nitrobluetetrazolium; formate + O2 -> CO2 + H2O2; formate + phenazine methosulfate -> CO2 + reduced phenazine methosulfate; formate + riboflavin -> CO2 + reduced riboflavin
Cofactors: FMN (formate dehydrogenase I contains 1 mol of FMN per mol of enzyme, formate dehydrogenase II contains 2 mol of FMN per mol of enzyme); NAD+
Metals and ions: Fe (formate dehydrogenase I contains 18-25 mol of iron per mol of enzyme. Formate dehydrogenase II contains 6-10 mol of iron per mol of enzyme)
Inhibitors (-): CN-; Hg2+; N3- (0.25 mM. Inhibition is partly overcome by addition of formate or NAD+); NADH (inhibition is partly overcome by addition of formate or NAD+); NO3- (0.25 mM. Inhibition is partly overcome by addition of formate or NAD+); p-hydroxymercuribenzoate
KM: 0.105 mM for NAD+ (formate dehydrogenase I, reaction with formate); 0.11 mM for NAD+ (formate dehydrogenase II, reaction with formate); 0.13 mM for formate (formate dehydrogenase II, reaction with NAD+); 0.135 mM for formate (formate dehydrogenase I, reaction with NAD+); 0.2 mM for 2,6-dichlorophenolindophenol (formate dehydrogenase I or formate dehydrogenase II, reaction with NADH); 0.24 mM for benzyl viologen (formate dehydrogenase II, reaction with formate); 0.25 mM for benzyl viologen (formate dehydrogenase I, reaction with formate); 0.46 mM for ferricyanide (formate dehydrogenase I, reaction with formate); 0.5 mM for ferricyanide (formate dehydrogenase II, reaction with formate); 0.62 mM for ferricyanide (formate dehydrogenase II, reaction with NADH); 0.69 mM for ferricyanide (formate dehydrogenase I, reaction with NADH); 30-50 mM for CO2
Specific activity: 32 µmol/min/mg
pH optimum: 6.6 (carbonate reduction by enzyme I); 7.4 (formate dehydrogenation, enzyme I)
Purification: essential conditions of purification are exclusion of light and oxygen

Karzanov, V.V.; Bogatsky, Y.A.; Tishkov, V.I.; Egorov, A.M. Evidence for the presence of a new NAD+-dependent formate dehydrogenase in Pseudomonas sp. 101 cells grown on a molybdenum-containing medium (1989), FEMS Microbiol. Lett., 60, 197-200.
Organisms: Pseudomonas sp.
Protein: 101, strain VKM B1545D
Substrates and products: 2 ferricyanide + NADH -> 2 ferrocyanide + NAD+ + H+; formate + 2,6-dichloroindophenol -> CO2 + reduced 2,6-dichlorophenolindophenol (33% of the activity with NAD+); formate + ferricyanide -> CO2 + ferrocyanide; formate + NAD+ -> CO2 + NADH + H+; NADH + 2,6-dichloroindophenol -> NAD+ + reduced 2,6-dichlorophenolindophenol
Cofactors: NAD+
Inhibitors (-): CN-; methanol; N3-
KM: 0.16 mM for NAD+ (in presence of formate); 0.62 mM for formate (in presence of NAD+)
Specific activity: 2.43 µmol/min/mg (reaction with NAD+); 4.55 µmol/min/mg (reaction with ferricyanide)
Molecular weight: 280000 Da (gel filtration)
pH optimum: 8
Temperature optimum: 40 °C
Thermal stability: 50 °C (1 min, 50% loss of activity)
Storage: -20°C, 50% loss of activity ater 1 month

Kearny, J.J.; Sagers, R.D. Formate dehydrogenase from Clostridium acidiurici (1972), J. Bacteriol., 109, 152-161.
Organisms: Gottschalkia acidurici
Substrates and products: formate + benzyl viologen -> CO2 + reduced benzyl viologen; formate + NAD+ => CO2 + NADH + H+
Cofactors: NAD+
Inhibitors (-): CN- (0.1 mM NaCN, 90% inhibition); EDTA (50 mM, slight inhibition)
KM: 0.1 mM for benzyl viologen; 3.1 mM for formate
pH optimum: 7.8-8.2
Stability: instability to freezing and thawing; strong inhibition by light
Storage: 5°C, in the dark, in 0.05 M potassium phosphate buffer, pH 7, 1 mM EDTA, 5 mM 2-mercaptoethanol, 10% ammonium sulfate, stable for at least 3 weeks
Oxidation stability: strong inhibition by O2

Yoch, D.C.; Lindstrom, E.S. Nicotinamide adenine dinucleotide-dependent formate dehydrogenase from Rhodopseudomonas palustris (1969), Arch. Mikrobiol., 67, 182-188.
Organisms: Rhodopseudomonas palustris
Substrates and products: formate + 2,6-dichloroindophenol -> CO2 + reduced 2,6-dichlorophenolindophenol; formate + cytochrome c -> CO2 + reduced cytochrome c; formate + NAD+ -> CO2 + NADH + H+
Cofactors: NAD+
Activators (+): FAD (requirement for either FMN or FAD); FMN (requirement for either FMN or FAD)
KM: 0.26 mM for formate (reduction of NAD+)
pH optimum: 6.8 (reduction of cytochrome c and dichloroindophenol); 8 (reduction of NAD+)
pH range: 7.2-8.4 (pH 7.2: about 45% of maximal activity, pH 8.4: about 65% of maximal activity)

Avilova, T.V.; Egorova, O.A.; Ioanesyan, L.S.; Egorov, A.M. Biosynthesis, isolation and properties of NAD-dependent formate dehydrogenase from the yeast Candida methylica (1985), Eur. J. Biochem., 152, 657-662.
Organisms: [Candida] methylica
Natural substrates and products: formate + NAD+ -> CO2 + NADH + H+ (induced by methanol and formate)
Substrates and products: formate + NAD+ -> CO2 + NADH + H+; formate + phenazine methosulfate -> CO2 + reduced phenazine methosulfate (no activity)
Cofactors: NAD+
Inhibitors (-): CN-; Dithionitrobenzoate; N3-; PCMB
KM: 0.1 mM for NAD+; 13 mM for formate
Specific activity: 16 µmol/min/mg
Subunits: dimer (2 * 46000, SDS-PAGE)
Molecular weight: 46000 Da (2 * 46000, SDS-PAGE); 70000 Da (gel filtration)
Storage: 4°C, enzyme dissolved in glycerol, retains activity for a few months; 4°C, pH 7.6, in presence of cofactor, EDTA, 2-mercaptoethanol and glycerol, 50% loss of activity after 72 h. NADH decrease the inactivation constant 2.5fold, formate decreases the inactivation constant 5fold, 2-mercaptoethanol decreases the inactivation constant 8fold
Purification: two-step procedure and single-step procedure

Kroner, K.H.; Schuette, H.; Stach, W.; Kula, M.R. Scale-up of formate dehydrogenase by partition (1982), J. Chem. Technol. Biotechnol., 32, 130-137.
Organisms: [Candida] boidinii
Substrates and products: formate + NAD+ -> CO2 + NADH + H+
Cofactors: NAD+
Specific activity: 2.22 µmol/min/mg
Purification: scale-up

Izumi, Y.; Kanzaki, H.; Morita, S.; Yamada, H. Crystalline formate dehydrogenase from Candida methanolica (1987), FEMS Microbiol. Lett., 48(1-2), 139-142.
Organisms: Candida methanolica
Substrates and products: formate + NAD+ -> CO2 + NADH + H+
Cofactors: NAD+
Specific activity: 7.52 µmol/min/mg
Subunits: dimer (2 * 43000, SDS-PAGE)
Molecular weight: 43000 Da (2 * 43000, SDS-PAGE)
Crystal structure: by adding polyethylene glycol No. 6000

Izumi, Y.; Kanzaki, H.; Morita, S.; Futazuka, H.; Yamada, H. Characterization of crystalline formate dehydrogenase from Candida methanolica (1989), Eur. J. Biochem., 182, 333-341.
Organisms: Candida methanolica
Reaction and mechanism: formate + NAD+ = CO2 + NADH + H+ (sequential ordered bi-bi mechanism)
Natural substrates and products: formate + NAD+ -> CO2 + NADH + H+ (one of the key enzymes in the assimilation of C1 compounds, such as methanol)
Substrates and products: formate + NAD+ -> CO2 + NADH + H+
Cofactors: NAD+
Inhibitors (-): benzaldehyde (slight inhibition); Cd2+ (CdCl2); CN- (NaCN); Hg2+; iodoacetamide; N3-; Ni2+ (NiCl2); o-nitrobenzaldehyde (slight inhibition); PCMB; pyridoxal 5'-phosphate (slight inhibition)
KM: 0.11 mM for NAD+; 3 mM for formate
Subunits: dimer (2 * 43000, SDS-PAGE)
Molecular weight: 43000 Da (2 * 43000, SDS-PAGE); 71000 Da (equilibrium sedimentation); 82000 Da (velocity sedimentation); 84000 Da (gel filtration)
pH optimum: 6.5-9.5
Temperature optimum: 50 °C
pH stability: 5.5 (30°C, 10 min, 61% loss of activity); 6.5-9.5 (10 min, 30°C, stable); 10.5 (30°C, 10 min, 41% loss of activity)
Thermal stability: 55 °C (10 min, pH 6.5-9.5, stable up to); 60 °C (10 min, 36% loss of activity)
Storage: -20°C, potassium phosphate buffer, pH 7.0, 45% v/v glycerol, 1.0 mM dithiothreitol, stable for 2 months; 4°C, 0.01 M buffer, 10 days, 50% loss of activity

Galkin, A.G.; Kutsenko, A.S.; Bajulina, N.P.; Esipova, N.G.; Lamzin, V.S.; Mesentsev, A.V.; Shelukho, D.V.; Tikhonova, T.V.; Tishkov, V.I.; Ustinnikova, T.B.; Popov, V.O. Site-directed mutagenesis of the essential arginine of the formate dehydrogenase active centre (2001), Biochim. Biophys. Acta, 1594, 136-149.
Organisms: Pseudomonas sp.
Cofactors: NAD+
Inhibitors (-): azide; N3-
Ki: 0.00015 mM for azide (pH 7.0, 37°C, wild-type enzyme); 0.024 mM for azide (pH 7.0, 37°C, mutant enzyme R284Q)
KM: 0.11 mM for NAD+ (pH 7.0, 37°C, wild-type enzyme); 0.17 mM for formate (pH 7.0, 37°C, mutant enzyme R284Q); 15 mM for formate (pH 7.0, 37°C, wild-type enzyme); 145 mM for formate (pH 7.0, 37°C, mutant enzyme R284Q)
kcat: 0.31 s-1 for formate (pH 7.0, 37°C, mutant enzyme R284Q); 10 s-1 for formate (pH 7.0, 37°C, wild-type enzyme)
Variants: R284A (change of the catalytic, thermodynamic and spectral properties of the enzyme. The affinity of the mutants for the substrate formate or the transition state analogue azide decreases); R284A (mutant enzyme is completely inactive); R284Q (change of the catalytic, thermodynamic and spectral properties of the enzyme. The affinity of the mutants for the substrate formate or the transition state analogue azide decreases); R284Q (Km-value for formate and Ki-value for azide decreases, KM-value for NAD+ is not affected)
Names used: formate dehydrogenase

Beardsmore, A.J.; Aperghis, P.N.G.; Quayle, J.R. Characterization of the assimilatory and dissimilatory pathways of carbon metabolism during growth of Methylophilus methylotrophus on methanol (1982), J. Gen. Microbiol., 128, 1423-1439.
Organisms: Methylophilus methylotrophus
Substrates and products: formate + NAD+ -> CO2 + NADH + H+
Cofactors: NAD+

Asano, Y.; Sekigawa, T.; Inukai, H.; Nakazawa, A. Purification and properties of formate dehydrogenase from Moraxella sp. strain C-1 (1988), J. Bacteriol., 170, 3189-3193.
Organisms: Moraxella sp.
Substrates and products: formate + NAD+ -> CO2 + NADH + H+
Cofactors: NAD+
Inhibitors (-): 5,5'-dithio-bis(2-nitrobenzoic acid); AgNO3 (0.01 mM); CN-; Hg2+; hydroxylamine; N3-; NEM
KM: 0.068 mM for NAD+; 0.18 mM for NAD+; 10 mM for formate; 13 mM for formate
Specific activity: 5.97 µmol/min/mg
Subunits: dimer (2 * 48000, SDS-PAGE)
Molecular weight: 48000 Da (2 * 48000, SDS-PAGE); 98000 Da (gel filtration)
pH optimum: 6.5-9
pH stability: 5.2-9 (30°C, 1 h, more than 90% of the activity is retained)
Thermal stability: 30 °C (pH 5.2-9.0, 1 h, more than 90% of the activity is retained); 50 °C (pH 9.0, 10 min, about 50% loss of activity); 55 °C (pH 9.0, 10 min, stable)

Izumi, Y.; Mishra, S.K.; Ghosh, B.S.; Tani, Y.; Yamada, H. NADH production from NAD+ using a formate dehydrogenase system with cells of a methanol-utilizing bacterium (1983), J. Ferment. Technol., 61, 135-142.
Organisms: Arthrobacter sp., Arthrobacter sp. KM 62
Protein: KM 62 [Arthrobacter sp., Arthrobacter sp. KM 62]
Substrates and products: formate + NAD+ -> CO2 + NADH + H+ [Arthrobacter sp., Arthrobacter sp. KM 62]
Cofactors: NAD+ [Arthrobacter sp.]
Temperature optimum: 30 °C [Arthrobacter sp.]
Application: synthesis (production of NADH from NAD+) [Arthrobacter sp.]

Burke, K.A.; Calder, K.; Lascelles, J. Effects of molybdenum and tungsten on induction of nitrate reductase and formate dehydrogenase in wild type and mutant Paracoccus denitrificans (1980), Arch. Mikrobiol., 126, 155-159.
Organisms: Paracoccus denitrificans
Natural substrates and products: formate + NAD+ -> CO2 + NADH + H+ (the level of formate dehydrogenase is considerably diminished without molybdenum, and in the presence of tungsten the activity was not detected in significant amounts)
Substrates and products: formate + NAD+ -> CO2 + NADH + H+
Cofactors: NAD+

Egorov, A.M.; Tishkov, V.I.; Popov, V.O.; Berezin, I.V. Study of the role of arginine residues in bacterial formate dehydrogenase (1981), Biochim. Biophys. Acta, 659, 141-149.
Organisms: Achromobacter parvulus
Substrates and products: formate + NAD+ -> CO2 + NADH + H+
Cofactors: NAD+
Inhibitors (-): 2,3-Butanedione (modification of 12 Arg residues per molecule results in complete inactivation. NAD+ protects)

Van Dijken, J.P.; Oostra-Demkes, G.J.; Otto, R.; Harder, W. S-Formylgluthathione: the substrate for formate dehydrogenase in methanol-utilizing yeasts (1976), Arch. Microbiol., 111, 77-83.
Organisms: Ogataea angusta, Ogataea pini, [Candida] boidinii
Natural substrates and products: S-formylglutathione rather than free formate is an intermediate in oxidation of methanol by yeast [Ogataea angusta, Ogataea pini]
Substrates and products: formate + NAD+ -> CO2 + NADH + H+ [[Candida] boidinii, Ogataea angusta, Ogataea pini]; S-formylglutathione + NAD+ -> ? (about 40fold lower Km-value than with formate) [Ogataea angusta]
Cofactors: NAD+ [[Candida] boidinii, Ogataea angusta, Ogataea pini]
KM: 0.07 mM for NAD+ [Ogataea angusta]; 1.1 mM for S-formylglutathione [Ogataea angusta]; 40 mM for formate [Ogataea angusta]
Specific activity: 2.83 µmol/min/mg [Ogataea angusta]
pH optimum: 7 [Ogataea angusta]
Temperature optimum: 60 °C [Ogataea angusta]

Allais, J.J.; Louktibi, A.; Baratti, J. Oxidation of methanol by the yeast Pichia pastoris: purification and properties of the formate dehydrogenase (1983), Agric. Biol. Chem., 47, 2547-2554.
Organisms: Komagataella pastoris, Komagataella pastoris IFP 206
Protein: IFP 206 [Komagataella pastoris, Komagataella pastoris IFP 206]
Substrates and products: formate + NAD+ -> CO2 + NADH + H+ [Komagataella pastoris, Komagataella pastoris IFP 206]
Cofactors: NAD+ [Komagataella pastoris]
Inhibitors (-): CN- [Komagataella pastoris]; Cu2+ [Komagataella pastoris]; Hg2+ [Komagataella pastoris]; N3- [Komagataella pastoris]; NADH [Komagataella pastoris]; NO2- (1 mM, 5% inhibition) [Komagataella pastoris]; NO3- (1 mM, 13% inhibition) [Komagataella pastoris]; PCMB [Komagataella pastoris]
KM: 0.27 mM for NAD+ [Komagataella pastoris]; 15 mM for formate [Komagataella pastoris]
Subunits: dimer (2 * 34000, SDS-PAGE) [Komagataella pastoris]
Molecular weight: 34000 Da (2 * 34000, SDS-PAGE) [Komagataella pastoris]; 70000 Da (gel filtration) [Komagataella pastoris]
pH optimum: 7.5 [Komagataella pastoris]
pH range: 5.3-10.1 (50% of maximal activity at pH 5.3 and at pH 10.1) [Komagataella pastoris]
Temperature optimum: 47 °C [Komagataella pastoris]
pH stability: 5.2 (37°C, 15 min, 50% loss of activity) [Komagataella pastoris]; 9.9 (37°C, 15 min, 50% loss of activity) [Komagataella pastoris]
Thermal stability: 54 °C (10 min, 50% loss of activity) [Komagataella pastoris]

Hou, C.T.; Patel, R.N.; Laskin, A.I.; Barnabe, N. NAD-linked formate dehydrogenase from methanol-grown Pichia pastoris NRRL-Y-7556 (1982), Arch. Biochem. Biophys., 216, 296-305.
Organisms: Komagataella pastoris, Komagataella pastoris NRRL Y-7556, Methylobacterium organophilum, Methylococcus capsulatus, Methylosinus trichosporium, Ogataea angusta, Pseudomonas sp., [Candida] boidinii, Torulopsis candida, Torulopsis candida NRRL Y-11419
Protein: NRRL Y-7556 [Komagataella pastoris, Komagataella pastoris NRRL Y-7556]; NRRL Y-11419 [Torulopsis candida, Torulopsis candida NRRL Y-11419]
Substrates and products: formate + NAD+ -> CO2 + NADH + H+ [Pseudomonas sp., Komagataella pastoris, [Candida] boidinii, Ogataea angusta, Torulopsis candida, Methylococcus capsulatus, Methylosinus trichosporium, Methylobacterium organophilum, Komagataella pastoris NRRL Y-7556, Torulopsis candida NRRL Y-11419]
Cofactors: NAD+ [Pseudomonas sp., Komagataella pastoris, [Candida] boidinii, Ogataea angusta, Torulopsis candida, Methylococcus capsulatus, Methylosinus trichosporium, Methylobacterium organophilum]
Inhibitors (-): 1,10-phenanthroline [Komagataella pastoris]; 5-Nitro-8-hydroxyquinoline [Komagataella pastoris]; CN- [[Candida] boidinii, Pseudomonas sp.]; CN- (1 mM KCN, 50% inhibition) [Komagataella pastoris]; Cu2+ [[Candida] boidinii, Komagataella pastoris]; Dithionitrobenzoate [Komagataella pastoris]; Hg2+ [[Candida] boidinii, Komagataella pastoris]; iodoacetamide [Komagataella pastoris]; N3- [[Candida] boidinii, Komagataella pastoris, Pseudomonas sp.]; NEM [Komagataella pastoris]; p-hydroxymercuribenzoate [Komagataella pastoris]; Thiosemicarbazide [Komagataella pastoris]; Thiourea [Komagataella pastoris]
KM: 0.14 mM for NAD+ [Komagataella pastoris]; 16 mM for formate [Komagataella pastoris]
Specific activity: 8.2 µmol/min/mg [Komagataella pastoris]
Subunits: dimer [[Candida] boidinii]; dimer (2 * 47000, SDS-PAGE) [Komagataella pastoris]
Molecular weight: 47000 Da (2 * 47000, SDS-PAGE) [Komagataella pastoris]; 94000 Da (gel filtration) [Komagataella pastoris]
pH optimum: 6.5-7.5 [Komagataella pastoris, Methylosinus trichosporium]
pH range: 5.5-10 (pH 5.5: about 25% of maximal activity, pH 10.0: about 40% of maximal activity) [Komagataella pastoris]
Temperature optimum: 20-25 °C [Komagataella pastoris]
Thermal stability: 55 °C (10 min, stable up to) [Komagataella pastoris]; 60 °C (10 min, complete loss of activity) [Komagataella pastoris]
Stability: both dithiothreitol, 10 mM, and glycerol, 10%, are required for stability during purification [Komagataella pastoris]